Pathway: ADP-L-glycero-beta-D-manno-heptose biosynthesis
Organism: Klebsiella pneumoniae

Class: Nucleotide-sugar biosynthesis

Sub-pathway: ADP-L-glycero-beta-D-manno-heptose from D-glycero-beta-D-manno-heptose 7-phosphate
Step 4 of 4: ADP-L-glycero-D-manno-heptose-6-epimerase, gene hldD, UniProt Q9XCA1, EC 5.1.3.20
  ADP-D-glycero-beta-D-manno-heptose = ADP-L-glycero-beta-D-manno-heptose [RHEA:17577]
  Cofactors: NADP(+)
  Function: Catalyzes the interconversion between ADP-D-glycero-beta-D-manno-heptose and ADP-L-glycero-beta-D-manno-heptose via an epimerization at carbon 6 of the heptose.
  Evidence for the pathway: by sequence model
